caspb (ZFIN:ZDB-GENE-020812-1)
Organism: Danio rerio
Type: Gene Ontology causal activity model

Annotated activities:
- caspb has cysteine-type endopeptidase activity [direct assay: PMID 12464617]
- caspb acts causally upstream of or within positive regulation of apoptotic process [direct assay: PMID 12464617]